Signaling pathways activated by E2 and its crosstalk with GH
Estrogens Regulate the Hepatic Effects of Growth Hormone, a Hormonal Interplay with Multiple Fates. Leandro Fernández-Pérez, et al. Front Endocrinol (Lausanne). 2013;4:66. PMC3670000, F3

Schematic representation of signaling pathways activated by E2 and its crosstalk with GH. Estradiol can regulate GH actions in liver by modulating GH responsiveness which includes changes in hepatic GHR expression and crosstalk with GH-activated JAK2-STAT5 signaling pathway. Estrogens can induce SOCS2 expression which in turn negatively inhibits GHR-JAK2-STAT5 signaling pathway.

Possible Homo sapiens genes, matched automatically to the figure's text: GHR, JAK2, SOCS2
